indole-3-acetate inactivation III (MetaCyc pathway; reactions matched in BKMS-react)

1. (indol-3-yl)acetate + L-aspartate + ATP = H+ + (indol-3-yl)acetyl-L-aspartate + AMP + diphosphate
   enzyme:  (EC 6.3)
   note: IAA-amino acid conjugates studied in Arabidopsis thaliana are formed through the action of GH3 family members that catalyze this reaction |CITS: [15659623]|.; natural substrates
   ids: MetaCyc RXN-2946
2. UDP-alpha-D-glucose + (3-hydroxy-2-oxindol-3-yl)acetyl-L-aspartate = 3-(O-beta-glucosyl)-(2-oxindol-3-yl)acetyl-L-aspartate + UDP + H+
   enzyme:  (EC 2.4.1)
   note: natural substrates
   ids: MetaCyc RXN-3202
3. (indol-3-yl)acetyl-L-aspartate = (2-oxindol-3-yl)acetyl-L-aspartate
   enzyme: no enzyme assigned
   note: natural substrates
   ids: MetaCyc RXN-3184
4. (2-oxindol-3-yl)acetyl-L-aspartate = (3-hydroxy-2-oxindol-3-yl)acetyl-L-aspartate
   enzyme: no enzyme assigned
   note: natural substrates
   ids: MetaCyc RXN-3201
Gene names in square brackets are Swiss-Prot proteins with that EC number.